EC 3.1.1.4: phospholipase A2 (BRENDA) (part 16 of 22)
Reaction: phosphatidylcholine + H2O = 1-acylglycerophosphocholine + a carboxylate

Protein in Naja kaouthia: isoenzymes NK-PLA2-I and NK-PLA2-II [Doley 2004]; P00596 [Osipov 2010]
Natural substrates and products in Naja kaouthia: both isoenzymes NK-PLA2-I and NK-PLA2-II cause significantly more damage to mitochondrial membranes as compared to erythrocyte membranes [Doley 2004]
Substrates and products in Naja kaouthia: isoenzyme NK-PLA2-I does not discriminate between saturated and unsaturated fatty acids whereas isoenzyme NK-PLA2-II shows a preference for unsaturated fatty acids [Doley 2004]; phosphatidylcholine + H2O -> 1-acylglycerophosphocholine + fatty acid (preferred substrate for both isoenzymes, NK-PLA2-I and NK-PLA2-II) [Doley 2004]; phosphatidylethanolamine + H2O -> 1-acylglycerophosphorylethanolamine + fatty acid [Doley 2004]; phosphatidylserine + H2O -> 1-acylglycerophosphoserine + fatty acid [Doley 2004]
Inhibitors (-) in Naja kaouthia: not inhibitory to both isoenzymes: p-methylsulfonylfluoride, tosyl-L-phenylalaninchlormethylketon, N-bromosuccinamide, tosyl-L-lysinechlormethylketon [Doley 2004]; p-bromophenacylbromide (i.e. pBPB, 3.3 mM, 95% inhibition of isoenzyme NK-PLA2-I, 89% inhibition of isoenzyme NK-PLA2-II) [Doley 2004]; 4-bromophenacyl bromide (selectively and irreversibly modifies the His48 residue in the active site) [Osipov 2010]
Specific activity in Naja kaouthia: 61 µmol/min/mg (isoenzyme NK-PLA2-I, substrate phosphatidylethanolamine, sn-2 fatty acid C18:1, 25°C) [Doley 2004]; 61 µmol/min/mg (isoenzyme NK-PLA2-II, substrate phosphatidylcholine, sn-2 fatty acid C20:4, 25°C) [Doley 2004]; 69.2 µmol/min/mg (isoenzyme NK-PLA2-II, substrate phosphatidylethanolamine, sn-2 fatty acid C18:1, 25°C) [Doley 2004]; 76.3 µmol/min/mg (isoenzyme NK-PLA2-II, substrate phosphatidylethanolamine, sn-2 fatty acid C18:2, 25°C) [Doley 2004]; 79 µmol/min/mg (isoenzyme NK-PLA2-I, substrate phosphatidylethanolamine, sn-2 fatty acid C18:2, 25°C) [Doley 2004]; 89.3 µmol/min/mg (isoenzyme NK-PLA2-I, substrate phosphatidylcholine, sn-2 fatty acid C20:4, 25°C) [Doley 2004]; 96.3 µmol/min/mg (isoenzyme NK-PLA2-II, substrate phosphatidylserine, sn-2 fatty acid C18:1, 25°C) [Doley 2004]; 101.2 µmol/min/mg (isoenzyme NK-PLA2-I, substrate phosphatidylserine, sn-2 fatty acid C18:1, 25°C) [Doley 2004]; 133 µmol/min/mg (isoenzyme NK-PLA2-II, substrate phosphatidylcholine, sn-2 fatty acid C16:0, 25°C) [Doley 2004]; 153.9 µmol/min/mg (isoenzyme NK-PLA2-II, substrate phosphatidylcholine, sn-2 fatty acid C18:0, 25°C) [Doley 2004]; 178.4 µmol/min/mg (isoenzyme NK-PLA2-I, substrate phosphatidylcholine, sn-2 fatty acid C18:1, 25°C) [Doley 2004]; 202.3 µmol/min/mg (isoenzyme NK-PLA2-I, substrate phosphatidylcholine, sn-2 fatty acid C18:2, 25°C) [Doley 2004]; 218.4 µmol/min/mg (isoenzyme NK-PLA2-II, substrate phosphatidylcholine, sn-2 fatty acid C18:2, 25°C) [Doley 2004]; 220.5 µmol/min/mg (isoenzyme NK-PLA2-I, substrate phosphatidylcholine, sn-2 fatty acid C16:0, 25°C) [Doley 2004]; 229.9 µmol/min/mg (isoenzyme NK-PLA2-II, substrate phosphatidylcholine, sn-2 fatty acid C18:1, 25°C) [Doley 2004]; 243.1 µmol/min/mg (isoenzyme NK-PLA2-I, substrate phosphatidylcholine, sn-2 fatty acid C18:0, 25°C) [Doley 2004]
Function in Naja kaouthia: physiological function (does not impair the adhesion of PC12 cells to plates. Is at least 2 orders of magnitude more cytotoxic than thrombin inhibitor from Naja haje) [Osipov 2010]
Source tissue in Naja kaouthia: venom [Doley 2004, Osipov 2010]
Subunits in Naja kaouthia: monomer (1 * 13100, SDS-PAGE, 1 * 13346, MALDI-MS) [Doley 2004]; N-terminal amino acid sequence is identical for both isoenzymes NK-PLA2-I and NK-PLA2-II [Doley 2004]
Molecular weight in Naja kaouthia: 13100 Da (PAGE) [Doley 2004]; 13346 Da (1 * 13100, SDS-PAGE, 1 * 13346, MALDI-MS) [Doley 2004]
Thermal stability in Naja kaouthia: 100 °C (45 min, isoenzyme NK-PLA2-I, 50% residual activity, isoenzyme NK-PLA2-II, 43% residual activity) [Doley 2004]
Purification in Naja kaouthia: isoenzyme NK-PLA2-II [Doley 2004]
Names used in Naja kaouthia: NK-PLA2-I [Doley 2004]; NK-PLA2-II [Doley 2004]; phospholipase A2 [Osipov 2010]; PLA2 CM2 [Osipov 2010]

Protein in Gloydius halys: studied in [Liu 1999, Zhong 2001, Perumal Samy 2008, Zou 2012]; P14418 [Wang 1996]
Natural substrates and products in Gloydius halys: phosphatidylcholine + H2O -> lysophosphatidylcholine + a fatty acid [Liu 1999]; phospholipids + H2O -> ? (myotoxicity) [Liu 1999]; phospholipids + H2O -> ? (presynaptic neurotoxicity of neutral PLA2) [Liu 1999]; phospholipids + H2O -> ? (cardiac toxicity) [Liu 1999]; phospholipids + H2O -> ? (hemolytic activity of basic PLA2) [Liu 1999]; phospholipids + H2O -> ? (influence on platelet aggregation) [Liu 1999]; anticoagulant and haemolytic activity [Zhong 2001]; AgkTx-II exerts a potent antibacterial activity against Staphylococcus aureus, Proteus vulgaris, Proteus mirabilis, and Burkholderia pseudomallei. The MIC values of AgkTx-II range between 0.085 and 0.00276 mM. AgkTx-II exhibits no hemolytic action even at high doses in human erythrocytes. AgkTx-II treated mice show severe neurotoxicity, whereas in the skin, no alterations of skin myotoxicity are observed, overview [Perumal Samy 2008]
Substrates and products in Gloydius halys: phosphatidylcholine + H2O -> 1-acylglycerophosphocholine + fatty acid [Liu 1999, Zhong 2001]; egg yolk phospholipid + H2O -> ? [Zou 2012]
Metals and ions in Gloydius halys: Ca2+ [Wang 1996]
Inhibitors (-) in Gloydius halys: 4-bromophenacyl bromide (inhibits activity) [Zhong 2001]
Specific activity in Gloydius halys: 500 µmol/min/mg (de-/renatured basic PLA2, PC for substrate) [Liu 1999]; 650 µmol/min/mg (de-/renatured basic-acidic PLA2, PC for substrate) [Liu 1999]; 750 µmol/min/mg (de-/renatured acidic PLA2, PA for substrate) [Liu 1999]; 1500 µmol/min/mg (de-/renatured acidic PLA2, PC for substrate) [Liu 1999]; 1600 µmol/min/mg (de-/renatured basic-acidic PLA2, PA for substrate) [Liu 1999]; 1750 µmol/min/mg (de-/renatured basic PLA2, PA for substrate) [Liu 1999]; 62000 µmol/min/mg (pH 8.0, 30°C) [Zou 2012]
Localisation in Gloydius halys: extracellular [Perumal Samy 2008]
Source tissue in Gloydius halys: venom [Liu 1999, Wang 1996, Perumal Samy 2008, Zou 2012]
Subunits in Gloydius halys: x * 14000, SDS-PAGE [Zou 2012]
Molecular weight in Gloydius halys: 14000 Da (x * 14000, SDS-PAGE) [Zou 2012]
Crystal structure in Gloydius halys: acidic and basic PLA2 [Liu 1999]; 2.0 A resolution, R-factor of 0.157 [Wang 1996]; to 2.3 A resolution, space group P222, with unit-cell parameters a = 44.27, b = 68.39, c = 81.54 A [Zou 2012]
Cloning in Gloydius halys: basic-acidic hybrid PLA2 cDNA, cloned into the expression vector pBLMVL2 for later transformation in Escherichia coli [Liu 1999]; expressed in Escherichia coli [Zhong 2001]
Purification in Gloydius halys: native enzyme from venom by gel filtration and C8 reverse phase HPLC [Perumal Samy 2008]; from crude venom [Zou 2012]
Renaturation in Gloydius halys: basic-acidic hybrid PLA2 [Liu 1999]
Application in Gloydius halys: medicine (in mouse aorti rings, enzyme can induce a further contractile response on the 60 mM K+-induced contraction, with an EC50 of 369 nM) [Zou 2012]
Names used in Gloydius halys: AgkTx-II [Perumal Samy 2008]; Asp49 basic myotoxic PLA2 [Perumal Samy 2008]; basic Asp49 PLA2 [Perumal Samy 2008]

Protein in Gallus gallus: studied in [Choi 2010, Karray 2009]; PRDX6 (Q5ZJF4) [Fisher 2018]
Substrates and products in Gallus gallus: 1-palmitoyl-2-linoleoyl-sn-glycerophosphorylethanolamine + H2O -> 1-palmitoyl-glycerophosphorylethanolamine + linoleic acid [Choi 2010]; phosphatidylcholine + H2O -> 1-acylglycerophosphocholine + a carboxylate (in the presence of substrate, the enzyme binds to the interface as an active form. This crucial step is mediated by a planar surface region of the protein. The corresponding hydrophobic surface involves hydrophobic residues (Leu2, Trp3, Phe19, Leu20, Leu31, Ile64, Leu65, Tyr69, Ile72, Tyr75, and Leu118), hydrophobic surface involved in lipid binding increases) [Karray 2009]; 1,2-dipalmitoyl-sn-phosphatidylcholine + H2O -> 1-palmitoyl-sn-phosphatidylcholine + palmitate (the catalytic site for aiPLA2 activity is an S32-H26-D140 triad) [Fisher 2018]
Metals and ions in Gallus gallus: Ca2+ (essential for both catalysis and enzyme binding to the substrate. The catalytic Ca2+ may be coordinated in a tetrahedral environment formed by the oxygen atoms of Tyr28, Gly30, Gly32 and Asp49. Second Ca2+-binding site is conserved and is formed by four residues: Glu71, Ile72, Asn89, and Glu92. Optimal Ca2+ concentration is about 4 mM) [Karray 2009]; Ca2+-independent enzyme [Fisher 2018]
Activators (+) in Gallus gallus: sodium taurodeoxycholate (maximum phospholipase activity at 1 mm sodium taurodeoxycholate. Displays 50% of its maximum activity in the absence of bile salt dependent) [Karray 2009]
Inhibitors (-) in Gallus gallus: diethyl 4-nitrophenyl phosphate [Fisher 2018]; no inhibition by bromoenol lactone [Fisher 2018]
Specific activity in Gallus gallus: 0.2 µmol/min/mg (extraction at pH 8.5, in 10 mM Tris/HCl buffer, 10 mM CaCl2, 0.15 M NaCl) [Karray 2009]; 400 µmol/min/mg (2000fold purified enzyme, at pH 9.5, 37°C, in the presence of 1 mM sodium taurodeoxycholate, 4 mM CaCl2 with phosphatidylcholine as substrate) [Karray 2009]
Function in Gallus gallus: physiological function (sPLA2 influences the proliferation and/or survival of limb mesenchymal cells. Treatment of wing bud mesenchymal cells with exogenous sPLA2 promotes cell death by activating MMP-9 (matrix metalloproteinase-9) through receptor-mediated signalling and increasing type I collagen degradation. Chondro-inhibitory actions by sPLA2 are prevented by functional blocking of FcRY (chicken yolk sac IgY receptor) and by inhibition of ERK (extracellular-signal-regulated kinase) activity) [Choi 2010]; physiological function (the enzyme has important physiological roles in the turnover (synthesis and degradation) of lung surfactant phospholipids, in the repair of peroxidized cell membranes, and in the activation of NADPH oxidase type 2) [Fisher 2018]
Expression in Gallus gallus: up-regulated (secretion of sPLA2 during limb development) [Choi 2010]
Localisation in Gallus gallus: cytosol [Fisher 2018]
Source tissue in Gallus gallus: limb (mesenchymal cell) [Choi 2010]; pancreas [Karray 2009]
Subunits in Gallus gallus: monomer (non-glycosylated protein, SDS-PAGE) [Karray 2009]
Molecular weight in Gallus gallus: 14000 Da (gel filtration) [Karray 2009]; 14170 Da (calculated from sequence) [Karray 2009]
pH optimum in Gallus gallus: 9.5 (with phosphatidylcholine as substrate in the presence of 4 mM Ca2+ and 1 mM sodium taurodeoxycholate) [Karray 2009]
pH range in Gallus gallus: 4-9.5 [Karray 2009]
Temperature optimum in Gallus gallus: 37 °C (with phosphatidylcholine as substrate in the presence of 4 mM Ca2+ and 1 mM sodium taurodeoxycholate) [Karray 2009]
Temperature range in Gallus gallus: 37-40 °C (loses ca. 80% of its activity after 20 min of incubation at 40°C) [Karray 2009]
pH stability in Gallus gallus: 4 (is inactivated after incubation for 30 min at pH values lower than 4) [Karray 2009]
Cloning in Gallus gallus: ligated into PCR-Blunt vector and transformed into Escherichia coli DH5alpha cells [Karray 2009]
Purification in Gallus gallus: by ammonium sulfate and ethanol precipitation, followed by gel filtration and gel filtration, to homogeneity, with a yield of 16%, 2000fold [Karray 2009]
Names used in Gallus gallus: secretory phospholipase A2 [Choi 2010]; sPLA2 [Choi 2010]; group IB PLA2 [Karray 2009]; phospholipase A2 [Karray 2009]; PLA2 [Karray 2009]; aiPLA2 [Fisher 2018]; peroxiredoxin 6 [Fisher 2018]; Prdx6 [Fisher 2018]

Protein in Mesocricetus auratus: studied in [Wolf 1996, Cao 1987]
Natural substrates and products in Mesocricetus auratus: phospholipids + H2O -> ? [Wolf 1996]; phospholipids + H2O -> ? (cardiac contraction and excitation) [Cao 1987]
Substrates and products in Mesocricetus auratus: 1-O-hexadecyl-2-arachidonyl-glycero-3-phosphocholine + H2O -> 1-O-hexadecyl-glycero-3-phosphocholine + arachidonic acid [Wolf 1996]; 1-palmitoyl-2-arachidonoylphosphatidylcholine + H2O -> 1-palmitoyl-glycerophosphorylcholine + arachidonic acid (substrate for measurement of PLA1-activity of the 80-kDa PLA2) [Wolf 1996]; 1-palmitoyl-2-arachidonoylphosphatidylcholine + H2O -> 1-palmitoyl-glycerophosphorylcholine + arachidonic acid [Cao 1987]; 1-palmitoyl-2-linoleoylphosphatidylcholine + H2O -> 1-palmitoyl-glycerophosphorylcholine + linolic acid [Cao 1987]; 1-stearoyl-2-arachidonoylphosphatidylcholine + H2O -> 1-stearoyl-glycerophosphorylcholine + arachidonic acid [Cao 1987]; phosphatidylcholine + H2O -> 1-acylglycerophosphocholine + fatty acid [Cao 1987]; phosphatidylethanolamine + H2O -> 1-acylglycerophosphorylethanolamine + fatty acid [Cao 1987]
Activators (+) in Mesocricetus auratus: ATP [Wolf 1996]; Calmodulin [Wolf 1996]
Inhibitors (-) in Mesocricetus auratus: (E)-6-(bromomethylene)-3-(1-naphthalenyl)-2H-tetrahydropyran-2-one [Wolf 1996]; anti-peptide antibody [Cao 1987]; Sodium dodecyl sulfate [Cao 1987]; Triton X-100 [Cao 1987]; Tween 20 [Cao 1987]
KM in Mesocricetus auratus: 0.0016 mM for 1-palmitoyl-2-arachidonylphosphatidylcholine (PLA2 activity) [Wolf 1996]; 0.0033 mM for 1-palmitoyl-2-arachidonylphosphatidylcholine (PLA1- and lysophospholipase activity of the 80-kDa PLA2) [Wolf 1996]; 0.5 mM for 1-palmitoyl-2-arachidonoylphosphatidylcholine [Cao 1987]; 0.5 mM for 1-stearoyl-2-arachidonoylphosphatidylcholine [Cao 1987]
Specific activity in Mesocricetus auratus: 0.5 µmol/min/mg (substrate: 1-palmitoyl-2-arachidonylphosphatidylcholine) [Wolf 1996]; 0.0192 µmol/min/mg (substrate: phosphatidylcholine) [Cao 1987]
Localisation in Mesocricetus auratus: cytoplasm [Wolf 1996, Cao 1987]
Source tissue in Mesocricetus auratus: ovary [Wolf 1996]; heart [Cao 1987]
Subunits in Mesocricetus auratus: hexamer (6 * 14000, identical subunits, at least six subunits could be cross-linked) [Cao 1987]
Molecular weight in Mesocricetus auratus: 80000 Da [Wolf 1996]; 14000 Da (SDS-PAGE, Mr of one subunit) [Cao 1987]; 140000 Da (gel filtration, multimeric complex) [Cao 1987]
pH optimum in Mesocricetus auratus: 9 (substrate: 1-palmitoyl-2-arachidonoylphosphatidylcholine) [Cao 1987]
Storage in Mesocricetus auratus: -20°C, 50 mM Hepes, 5 mM EDTA, 48 hours without loss of activity, 75% of the initial activity remains after one week, storage at -70°C does not improve the enzymes stability [Cao 1987]
Cloning in Mesocricetus auratus: into pET21a vector for transformation of Escherichia coli strain BL21(DE3) and into pFasBac baculovirus-vector for transfection of Sf9 S. frugiperda cells [Wolf 1996]
Purification in Mesocricetus auratus: tandem affinity chromatographies [Wolf 1996]; ion-exchange chromatography, gel-filtration chromatography,167fold [Cao 1987]

Protein in Patiria pectinifera: starfish [Kishimura 2001]; isoenzyme II [Kishimura 2004]; O96100 [Kishimura 2007]
Natural substrates and products in Patiria pectinifera: phosphatidylcholine + H2O -> 1-acylglycerophosphocholine + a carboxylate [Kishimura 2007]
Substrates and products in Patiria pectinifera: 1-palmitoyl-2-oleoyl-sn-glycero-3-phosphocholine + H2O -> oleic acid + 1-palmitoyl-sn-glycero-3-phosphocholine (from egg yolk) [Kishimura 2001]; phosphatidylcholine + H2O -> 1-acylglycerophosphocholine + fatty acid (from egg yolk) [Kishimura 2001]; 1-palmitoyl-2-oleoyl-sn-glycero-3-phosphocholine + H2O -> 1-palmitoyl-sn-glycero-3-phosphocholine + oleate [Kishimura 2004]; enzyme does not show fatty acid specificity, but prefers phosphatidylcholine over phosphatidylethanolamine [Kishimura 2004]; 1,2-dipalmitoyl-phosphatidylcholine + H2O -> 1-palmitoyl-glycerophosphocholine + palmitate (substrate from egg yolk) [Kishimura 2007]; 1,2-dipalmitoyl-phosphatidylethanolamine + H2O -> 1-palmitoyl-glycerophosphoethanolamine + palmitate (substrate from egg yolk) [Kishimura 2007]; relationship between polar-group specificity and structure of the pancreatic loop region, overview [Kishimura 2007]
Metals and ions in Patiria pectinifera: Ca2+ (activation above 1 mM) [Kishimura 2001]; Ca2+ (activating above 1 mM) [Kishimura 2004]; Ca2+ (required at 1 mM or above by the wild-type and mutant enzyme) [Kishimura 2007]; Co2+ (activates) [Kishimura 2007]; Mg2+ (activates) [Kishimura 2007]
Activators (+) in Patiria pectinifera: deoxycholate [Kishimura 2004]; sodium deoxycholate (optimal at 2-4 mM) [Kishimura 2007]
Inhibitors (-) in Patiria pectinifera: EDTA [Kishimura 2007]; Hg2+ [Kishimura 2007]; Zn2+ [Kishimura 2007]
Specific activity in Patiria pectinifera: 0.087 µmol/min/mg [Kishimura 2001]; 950 µmol/min/mg (purified mutant enzyme) [Kishimura 2007]; 119000 µmol/min/mg (purified wild-type enzyme) [Kishimura 2007]
Source tissue in Patiria pectinifera: pyloric region [Kishimura 2001]; pyloric cecum [Kishimura 2004, Kishimura 2007]
Variants in Patiria pectinifera: site-directed mutagenesis, insertion of Lys between Cys62 and Gly63, the mutant shows highly reduced activity compared to the wild-type enzyme, the ratio of specific activity of the PLA2 mutant for phosphatidylcholine to phosphatidylethanolamine is highly lower than that of wild-type PLA2 [Kishimura 2007]
Subunits in Patiria pectinifera: relationship between polar-group specificity and structure of the pancreatic loop region, overview [Kishimura 2007]
pH optimum in Patiria pectinifera: 9 [Kishimura 2001, Kishimura 2004, Kishimura 2007]
Temperature optimum in Patiria pectinifera: 50 °C [Kishimura 2001, Kishimura 2004, Kishimura 2007]
Cloning in Patiria pectinifera: expressed in Escherichia coli [Kishimura 2001]; DNA and amino acid sequence determination and analysis, expression of wild-type and mutant enzymes in Escherichia coli [Kishimura 2007]
Purification in Patiria pectinifera: recombinant wild-type and mutant enzymes, after solubilization from Escherichia coli inclusion bodies, by anion exchange chromatography and gel filtration to homogeneity [Kishimura 2007]
Renaturation in Patiria pectinifera: PLA2 mutant, produced in inclusion bodies in Escherichia coli, dissociated with 8 M urea and 10 mM 2-mercaptoethanol and renatured by dialyzing against 10 mM Tris-HCl buffer, pH 8.0 [Kishimura 2007]
Names used in Patiria pectinifera: PLA2 [Kishimura 2007]

Protein in Oryctolagus cuniculus: studied in [Filgueiras 1990]; rabbit [Tanaka 2000]
Natural substrates and products in Oryctolagus cuniculus: phospholipids + H2O -> ? (inflammatory diseases) [Filgueiras 1990]
Substrates and products in Oryctolagus cuniculus: 1,2-dipalmitoyl-phosphatidylcholine + H2O -> 1-palmitoyl-glycerophosphorylcholine + palmitic acid [Filgueiras 1990]; 1-palmitoyl-2-arachidonoylphosphatidylethanolamine -> 1-palmitoyl-glycerophosphorylethanolamine + arachidonic acid [Filgueiras 1990]; 1-palmitoyl-2-oleoylphosphatidylcholine + H2O -> 1-palmitoyl-glycerophosphocholine + oleic acid [Filgueiras 1990]; 1-palmitoyl-2-oleoyl-sn-glycero-3-phosphoglycerol + H2O -> 1-palmitoyl-sn-glycero-3-phosphoglycerol + oleic acid [Tanaka 2000]
Metals and ions in Oryctolagus cuniculus: Ca2+ [Filgueiras 1990]; Cd2+ (1% of the activity obtained with Ca2+) [Filgueiras 1990]; Sr2+ (1% of the activity obtained with Ca2+) [Filgueiras 1990]; Ca2+ (dependent) [Tanaka 2000]
Inhibitors (-) in Oryctolagus cuniculus: 2-mercaptoethanol [Filgueiras 1990]; EDTA [Filgueiras 1990]; iodoacetamide (weak inhibitor) [Filgueiras 1990]; N-ethylmaleimide (weak inhibitor) [Filgueiras 1990]; p-bromophenacyl bromide [Filgueiras 1990]; p-hydroxymercuribenzoate (weak inhibitor) [Filgueiras 1990]
KM in Oryctolagus cuniculus: 0.027 mM for 1-palmitoyl-2-arachidonoylphosphatidylethanolamine (at pH 8.5, without detergents) [Filgueiras 1990]
Specific activity in Oryctolagus cuniculus: 290 µmol/min/mg (substrate: 1-palmitoyl-2-oleolylphosphatidylcholine) [Filgueiras 1990]; 38-61 µmol/min/mg (enzyme from intervertebral disc) [Tanaka 2000]
Localisation in Oryctolagus cuniculus: lysosome [Filgueiras 1990]; microsome [Filgueiras 1990]; mitochondrion [Filgueiras 1990]; soluble [Tanaka 2000]
Source tissue in Oryctolagus cuniculus: lung [Filgueiras 1990]; disc [Tanaka 2000]; spleen [Tanaka 2000]
Molecular weight in Oryctolagus cuniculus: 6500 Da (gel filtration, underestimation seems obvious to authors) [Filgueiras 1990]; 14100 Da (mass spectrometry, enzyme from spleen) [Tanaka 2000]; 15700 Da (SDS-PAGE) [Tanaka 2000]
pH optimum in Oryctolagus cuniculus: 8 (substrate: phosphatidylcholine) [Filgueiras 1990]; 9.5-10 (substrate: phosphatidylethanolamine) [Filgueiras 1990]
Storage in Oryctolagus cuniculus: -20°C, in buffer A, 71 days, 4% decrease of activity [Filgueiras 1990]
Purification in Oryctolagus cuniculus: ion-exchange chromatography, gel-filtration chromatography, hydroxyapatite chromatography, 72500fold [Filgueiras 1990]

Protein in Mammalia: studied in [Winstead 2000, Valentin 2000, Farooqui 2000]
Natural substrates and products in Mammalia: role in the digestion of prey, neurotoxic, myotoxic, cardiotoxic and cytotoxic activities, can have convulsant, hypotensive and proinflammatory effects, can affect blood coagulation and platelet aggregation, some forms can induce cell proliferation, cell migration and antibacterial activity. Mechanism of action can involve: the intrinsic catalytic activity of vPLA2, i.e. its ability to release potent biologically active fatty acids and lysophospholipids from membrane lipids, the interfacial binding to the membrane lipid bilayer which, without any phospholipid hydrolysis, may affect cellular functions by perturbing cellular membranes, and the binding to specific proteins located at the cell surface [Valentin 2000]; involved in synaptic plasticity, generation of second messengers, axon regeneration and neurodegeneration [Farooqui 2000]
Substrates and products in Mammalia: 1-palmitoyl-2-arachidonoyl-sn-glycero-3-phosphocholine + H2O -> ? (isoform cPLA2-beta and cPLA2-gamma hydrolyse this substrate at a lower rate than isoform cPLA2-alpha) [Farooqui 2000]
Metals and ions in Mammalia: Ca2+ (dependent) [Valentin 2000]; no requirement for Ca2+, isoform cPLA2-alpha [Farooqui 2000]
Activators (+) in Mammalia: cytokines [Farooqui 2000]; interferons [Farooqui 2000]; mitogens [Farooqui 2000]; non-receptor-induced stimulation by oxidation, UV light or shear stress [Farooqui 2000]
Localisation in Mammalia: cytosol [Farooqui 2000]
Source tissue in Mammalia: venom [Valentin 2000]; astrocyte [Farooqui 2000]; brain [Farooqui 2000]; cerebellum [Farooqui 2000]; heart [Farooqui 2000]; neuron [Farooqui 2000]; pancreas [Farooqui 2000]; skeletal muscle [Farooqui 2000]
Molecular weight in Mammalia: 61000 Da (cPLA2-gamma) [Winstead 2000]; 63000 Da (63000 Da and 77000 Da, iPLA2-gamma, SDS-PAGE) [Winstead 2000]; 77000 Da (63000 Da and 77000 Da, iPLA2-gamma, SDS-PAGE) [Winstead 2000]; 85000-88000 Da (iPLA2) [Winstead 2000]; 88000 Da (iPLA2-gamma, calculated from amino acid sequence) [Winstead 2000]; 61000 Da (isoform cPLA2-gamma) [Farooqui 2000]; 85000 Da (isoform cPLA2-beta) [Farooqui 2000]; 114000 Da (isoform cPLA2-alpha) [Farooqui 2000]
pH optimum in Mammalia: 9.5 [Farooqui 2000]
Names used in Mammalia: cPLA2-gamma [Winstead 2000]; iPLA2 [Winstead 2000]; iPLA2-gamma [Winstead 2000]; notexinII-1 [Valentin 2000]; taipoxin [Valentin 2000]

Protein in Streptomyces violaceoruber: studied in [Matoba 2002, Rose 2006]; Q6UV28 [Jovel 2006, Liu 2015]
Reaction and mechanism in Streptomyces violaceoruber: phosphatidylcholine + H2O = 1-acylglycerophosphocholine + a carboxylate (mechanism) [Matoba 2002]
Substrates and products in Streptomyces violaceoruber: DBPA + H2O -> ? (fluorogenic Dabcyl- and BODIPY-containing phospholipd-analogue) [Rose 2006]; DBPC + H2O -> ? (fluorogenic Dabcyl- and BODIPY-containing phospholipd-analogue) [Rose 2006]; DBPE + H2O -> ? (fluorogenic Dabcyl- and BODIPY-containing phospholipd-analogue) [Rose 2006]; DBPG + H2O -> ? (fluorogenic Dabcyl- and BODIPY-containing phospholipd-analogue) [Rose 2006]; preference of substrates in decreasing order: phosphatidylcholines, phosphatidylglycerols, phosphatidylethanolamines, phosphatidic acids [Rose 2006]
Metals and ions in Streptomyces violaceoruber: Ca2+ (activity increases from 0.2 mM up to 1.0 mM Ca2+. The structure of the calcium-bound domain is distinct from that without the ion) [Liu 2015]
Specific activity in Streptomyces violaceoruber: synthesis of fluorogenic substrate analogues for rapid determination of head group modification on cell signaling [Rose 2006]
Expression in Streptomyces violaceoruber: up-regulated (high concentration of Ca2+ is necessary for the expression of the enzyme activity) [Liu 2015]
Localisation in Streptomyces violaceoruber: extracellular (secreted phospholipase A2) [Jovel 2006]
Post-translational modification in Streptomyces violaceoruber: glycoprotein (the enzyme expressed in Pichia pastoris is post-translational modified, while the enzyme secreted by prokaryotes does not occur glycosylation) [Liu 2015]
Subunits in Streptomyces violaceoruber: three-dimensional structure and homology modeling, overview [Jovel 2006]
pH optimum in Streptomyces violaceoruber: 7.8 (assay at) [Jovel 2006]; 6 [Liu 2015]
pH range in Streptomyces violaceoruber: 5.5-7 (at 50°C, pH 5.5: about 75% of maximal activity, pH 7.0: about 65% of maximal activity, recombinant enzyme) [Liu 2015]
Temperature optimum in Streptomyces violaceoruber: 37 °C (assay at) [Jovel 2006]; 50 °C (enzyme expressed in Pichia pastoris) [Liu 2015]
Temperature range in Streptomyces violaceoruber: 35-65 °C (35°C: about 70% of maximal activity, 65°C: about 70% of maximal activity, enzyme expressed in Pichia pastoris) [Liu 2015]
pI in Streptomyces violaceoruber: 5.9 (enzyme expressed in Pichia pastoris, isoelectric focusing) [Liu 2015]
pH stability in Streptomyces violaceoruber: 4.5-6.2 (at 20°C, 5 h, the recombinant enzyme is stable at a pH range of 4.5-6.2) [Liu 2015]
Thermal stability in Streptomyces violaceoruber: 20-30 °C (1 h, pH 6, stable, recombinant enzyme) [Liu 2015]; 35 °C (1 h, pH 6, about 35% loss of activity, recombinant enzyme) [Liu 2015]; 45 °C (1 h, pH 6, 50% loss of activity, recombinant enzyme) [Liu 2015]; 50 °C (1 h, pH 6, 80% loss of activity, recombinant enzyme) [Liu 2015]
Crystal structure in Streptomyces violaceoruber: hanging drop vapor diffusion method [Matoba 2002]
Cloning in Streptomyces violaceoruber: secreted phospholipase A2, DNA and amino acid sequence determination and analysis [Jovel 2006]; expression in Pichia pastoris GS115 under the control of AOX1 promoter [Liu 2015]
Application in Streptomyces violaceoruber: industry (application in oil degumming. In the enzymatic degumming process, the phosphorus content is reduced to 20.74 mg/kg within 6 h, which is promising for the industrial application) [Liu 2015]
Names used in Streptomyces violaceoruber: PLA2 [Jovel 2006, Liu 2015]; secreted phospholipase A2 [Jovel 2006]; phospholipase A2 [Liu 2015]

References:
[Liu 1999] Liu, X.; Pan, H.; Yang, G.; Wu, X.; Zhou, Y. Cloning, expression and biochemical characterization of a basic-acidic hybrid phospholipase A2-II from Agkistrodon halys Pallas (1999), Biochim. Biophys. Acta, 1431, 157-165.
[Wolf 1996] Wolf, M.J.; Gross, R.W. Expression, purification and kinetic characterization of a recombinant 80-kDa intracellular calcium-independent phospholipase A2 (1996), J. Biol. Chem., 271, 30879-30885.
[Filgueiras 1990] Filgueiras, O.M.O.; Possmayer, F. Purification and characterization of a phospholipase A2 associated with rabbit lung microsomes: some evidence for its mitochondrial origin (1990), Biochim. Biophys. Acta, 1046, 258-266.
[Cao 1987] Cao, Y.Z.; Tam, S.W.; Arthur, G.; Chen, H.; Choy, P.C. The purification and characterization of a phospholipase A in hamster heart cytosol for the hydrolysis of phosphatidylcholine (1987), J. Biol. Chem., 262, 16927-16935.
[Wang 1996] Wang, X.Q.; Yang, J.; Gui, L.L.; Lin, Z.J.; Chen, Y.C.; Zhou, Y.C. Crystal structure of an acidic phospholipase A2 from the venom of Agkistrodon halys pallas at 2.0 A resolution (1996), J. Mol. Biol., 255, 669-676.
[Winstead 2000] Winstead, M.V.; Balsinde, J.; Dennis, E.A. Calcium-independent phospholipase A2: structure and function (2000), Biochim. Biophys. Acta, 1488, 28-39.
[Valentin 2000] Valentin, E.; Lambeau, G. What can venom phospholipases A2 tell us about the functional diversity of mammalian secreted phospholipases A2? (2000), Biochimie, 82, 815-831.
[Kishimura 2001] Kishimura, H.; Ojima, T.; Hayashi, K.; Nishita, K. Bacterial expression and characterization of starfish phospholipase A2 (2001), Comp. Biochem. Physiol. B, 128B, 565-573.
[Tanaka 2000] Tanaka, N.; Ishida, T.; Hukuda, S.; Horiike, K. Purification of a low-molecular-weight phospholipase A2 associated with soluble high-molecular-weight acidic proteins from rabbit nucleus pulposus and its comparison with a rabbit splenic group IIa phospholipase A2 (2000), J. Biochem., 127, 985-991.
[Matoba 2002] Matoba, Y.; Katsube, Y.; Sugiyama, M. The crystal structure of prokaryotic phospholipase A2 (2002), J. Biol. Chem., 277, 20059-20069.
[Zhong 2001] Zhong, X.; Liu, J.; Wu, X.; Zhou, Y. Expression, purification and biochemical characterization of a recombinant phospholipase A2, with anticoagulant activity from Agkistrodon halys Pallas (2001), J. Nat. Toxins, 10, 17-25.
[Farooqui 2000] Farooqui, A.A.; Ong, W.Y.; Horrocks, L.A.; Farooqui, T. Brain cytosolic phospholipase A2: localization, role, and involvement in neurological diseases (2000), Neuroscientist, 6, 169-180.
[Rose 2006] Rose, T.M.; Prestwich, G.D. Fluorogenic phospholipids as head group-selective reporters of phospholipase A activity (2006), ACS Chem. Biol., 1, 83-92.
[Doley 2004] Doley, R.; King, G.F.; Mukherjee, A.K. Differential hydrolysis of erythrocyte and mitochondrial membrane phospholipids by two phospholipase A2 isoenzymes (NK-PLA2-I and NK-PLA2-II) from the venom of the Indian monocled cobra Naja kaouthia (2004), Arch. Biochem. Biophys., 425, 1-13.
[Kishimura 2004] Kishimura, H.; Hayashi, K. Purification and properties of phospholipase A2 isozymes from pyloric ceca of the starfish (Asterina pectinifera) (2004), J. Food Biochem., 28, 181-194.
[Kishimura 2007] Kishimura, H.; Ando, S. Characteristics of phospholipase A2 mutant of the starfish Asterina pectinifera (2007), Enzyme Microb. Technol., 40, 461-465.
[Jovel 2006] Jovel, S.R.; Kumagai, T.; Danshiitsoodol, N.; Matoba, Y.; Nishimura, M.; Sugiyama, M. Purification and characterization of the second Streptomyces phospholipase A2 refolded from an inclusion body (2006), Protein Expr. Purif., 50, 82-88.
[Perumal Samy 2008] Perumal Samy, R.; Gopalakrishnakone, P.; Ho, B.; Chow, V.T. Purification, characterization and bactericidal activities of basic phospholipase A2 from the venom of Agkistrodon halys (Chinese pallas) (2008), Biochimie, 90, 1372-1388.
[Choi 2010] Choi, Y.A.; Kim, D.K.; Bang, O.S.; Kang, S.S.; Jin, E.J. Secretory phospholipase A2 promotes MMP-9-mediated cell death by degrading type I collagen via the ERK pathway at an early stage of chondrogenesis (2010), Biol. Cell, 102, 107-119.
[Karray 2009] Karray, A.; Frikha, F.; Ben Bacha, A.; Ben Ali, Y.; Gargouri, Y.; Bezzine, S. Biochemical and molecular characterization of purified chicken pancreatic phospholipase A2 (2009), FEBS J., 276, 4545-4554.
[Osipov 2010] Osipov, A.V.; Filkin, S.Y.; Makarova, Y.V.; Tsetlin, V.I.; Utkin, Y.N. A new type of thrombin inhibitor, noncytotoxic phospholipase A2, from the Naja haje cobra venom (2010), Toxicon, 55, 186-194.
[Zou 2012] Zou, Z.; Zeng, F.; Zhang, L.; Niu, L.; Teng, M.; Li, X. Purification, crystallization and preliminary X-ray diffraction analysis of an acidic phospholipase A2 with vasoconstrictor activity from Agkistrodon halys pallas venom (2012), Acta Crystallogr. Sect. F, 68, 1329-1332.
[Liu 2015] Liu, A.; Yu, X.W.; Sha, C.; Xu, Y. Streptomyces violaceoruber phospholipase A2 expression in Pichia pastoris, properties, and application in oil degumming (2015), Appl. Biochem. Biotechnol., 175, 3195-3206 .
[Fisher 2018] Fisher, A.B. The phospholipase A2 activity of peroxiredoxin 6 (2018), J. Lipid Res., 59, 1132-1147 .